Relations of Homo sapiens 17alpha-hydroxypregnenolone in Recon X, through Pathway Commons
Pathway Commons derived these pairs by rule from the database's reactions. Any PMIDs belong to those reactions, and may not test the pair.

17alpha-hydroxypregnenolone is produced from 17alpha-hydroxypregnenolone 3-sulfate [PMID 1606923, 10049998]; pregnenolone [PMID 7893148, 10406467].
17alpha-hydroxypregnenolone is used to produce 17alpha-hydroxypregnenolone 3-sulfate [PMID 1606923, 10049998]; 17alpha-hydroxyprogesterone [PMID 12205101]; acetaldehyde [PMID 7893148, 9536209, 9931027, 10406467, 12915666]; acetate [PMID 7578007, 10049998]; dehydroepiandrosterone [PMID 7578007, 7893148, 9536209, 9931027, 10049998, 10406467 and 1 more].
17alpha-hydroxypregnenolone reacts with sulfate [PMID 1606923, 10049998].